Organism: Mus musculus
Source: miRTarBase
Content: experimentally tested microRNA to target interactions; genes are those of the organism named

Weak evidence from HITS-CLIP聽, PMID 24038734 (1):
Pdcd1

microRNA: hsa-miR-4756-3p
